Basmisanil (USAN/INN)
KEGG drug D10863

## Properties
- Formula: C21H20FN3O5S
- Exact mass: 445.1108
- Mol weight: 445.47

## Efficacy
- Nootropic

## Cross-references
- CAS: 1159600-41-5
- PubChem: 319902663
- PDB-CCD: QI0[PDBj]
